L-cysteine biosynthesis in Frateuria aurantia (strain ATCC 33424 / DSM 6220 / KCTC 2777 / LMG 1558 / NBRC 3245 / NCIMB 13370) (Acetobacter aurantius)

Class: Amino-acid biosynthesis

Sub-pathway: L-cysteine from L-serine
Step 1 of 2: Serine O-succinyltransferase, gene Fraau_1049, UniProt H8L374, EC 2.3.1.-, 2.3.1.46
  succinyl-CoA + L-serine = O-succinyl-L-serine + CoA [RHEA:52820] PMID:28581482
  L-homoserine + succinyl-CoA = O-succinyl-L-homoserine + CoA [RHEA:22008] PMID:28581482
  Location: Cytoplasm
  Function: Transfers a succinyl group from succinyl-CoA to L-serine, forming succinyl-L-serine. In vitro, also has homoserine succinyl transferase activity.
  Evidence for the pathway: curator inference (PMID:28581482)
